Category: Cortical Dysplasia
Organism: Homo sapiens
Source: DisGeNet, disease

Members (13):
AKT3, DYNC1H1, HRAS, KIF2A, KIF5C, KIFBP, MTOR, NDST1, PIK3CA, SLC1A1, TUBB2B, TUBG1, WDR62